Relations of Homo sapiens NT5C in Recon X, through Pathway Commons
Pathway Commons derived these pairs by rule from the database's reactions. Any PMIDs belong to those reactions, and may not test the pair.

NT5C catalyses a step that follows the step catalysed by AK5 [PMID 10215863, 11133996]; CMPK1 [PMID 10462544, 11133996, 11912132]; DCTD [PMID 7642519, 7685356, 10899995, 11133996]; DTYMK [PMID 4291247, 10899995]; ENPP1 [PMID 692402, 6778226]; ENTPD1 [PMID 692402, 6778226, 8955160, 9676430]; ENTPD2 [PMID 692402, 6778226, 8955160, 9676430]; ENTPD3 [PMID 692402, 6778226, 8955160, 9676430]; ENTPD5 [PMID 692402, 6778226, 8955160, 9676430]; ENTPD6 [PMID 692402, 6778226, 8955160, 9676430]; GUK1 [PMID 10899995]; ITPA [PMID 10899995, 11278832]; SLC29A2 [PMID 692402, 6778226, 12006583, 12838422]; TYMS [PMID 2243092, 4291247, 14967037].
NT5C catalyses a step that precedes the step catalysed by CDA [PMID 7923172, 8001985, 8422236, 11133996, 14744791, 15087440]; PNP [PMID 6087295, 9305963, 10899995, 11278417, 12849978, 14706628]; SLC29A1 [PMID 4291247, 10722669, 12838422, 14607828]; SLC29A2 [PMID 692402, 6778226, 12006583, 12838422]; SLC29A3 [PMID 2925670, 4291247, 12838422, 15701636]; TYMP [PMID 718961, 4291247, 7028324, 9693094]; UPP2 [PMID 6087295, 9305963, 10899995, 11278417, 12849978].
NT5C controls consumption of 2'-deoxycytosine 5'-monophosphate(2-) [PMID 11133996]; 2'-deoxyguanosine 5'-monophosphate(2-) [PMID 2157703, 2848805, 10681516, 10766785, 10899995, 11083867 and 2 more]; 2'-deoxyinosine 5'-phosphate(2-) [PMID 2157703, 2848805, 10681516, 10766785, 10899995, 11083867 and 2 more]; 5-O-phosphonato-alpha-D-ribofuranosyl diphosphate(5-) [PMID 692402, 6778226]; adenine [PMID 692402, 6778226]; adenosine 5'-monophosphate [PMID 692402, 6778226]; dTMP [PMID 4291247]; dUMP(2-) [PMID 2157703, 10681516, 10899995, 11083867].
NT5C controls production of 2'-deoxycytidine [PMID 11133996]; 2'-deoxyguanosine [PMID 2157703, 2848805, 10681516, 10766785, 10899995, 11083867 and 2 more]; 2'-deoxyinosine [PMID 2157703, 2848805, 10681516, 10766785, 10899995, 11083867 and 2 more]; 2'-deoxyuridine [PMID 2157703, 10681516, 10899995, 11083867]; 5-O-phosphonato-alpha-D-ribofuranosyl diphosphate(5-) [PMID 692402, 6778226]; adenine [PMID 692402, 6778226]; adenosine 5'-monophosphate [PMID 692402, 6778226]; thymidine [PMID 2157703, 4291247, 10681516, 11083867].